MNXR194840: NAD(P)H dehydrogenase (quinone)

Reaction: thio-NAD + NADPH = thio-NADH + NADP(+)
Not balanced or not checked.
Compounds:
- thio-NAD (MNXM1102098; metacycM:CPD-19562), C21H26N7O13P2S, charge -1, SMILES NC(=S)C1=CC=C[N+]([C@@H]2O[C@H](COP(=O)([O-])OP(=O)([O-])OC[C@H]3O[C@@H](N4C=NC5=C4N=CN=C5N)[C@H](O)[C@@H]3O)[C@@H](O)[C@H]2O)=C1
- NADPH (MNXM738702; chebi:57783), C21H26N7O17P3, charge -4, SMILES NC(=O)C1=CN([C@@H]2O[C@H](COP(=O)([O-])OP(=O)([O-])OC[C@H]3O[C@@H](N4C=NC5=C4N=CN=C5N)[C@H](OP(=O)([O-])[O-])[C@@H]3O)[C@@H](O)[C@H]2O)C=CC1
- thio-NADH (MNXM162778; sabiorkM:22887)
- NADP(+) (MNXM5; chebi:58349), C21H25N7O17P3, charge -3, SMILES NC(=O)C1=CC=C[N+]([C@@H]2O[C@H](COP(=O)([O-])OP(=O)([O-])OC[C@H]3O[C@@H](N4C=NC5=C4N=CN=C5N)[C@H](OP(=O)([O-])[O-])[C@@H]3O)[C@@H](O)[C@H]2O)=C1
EC numbers: 1.6.5.2 (NAD(P)H dehydrogenase (quinone))

The same reaction in each source database:
- SABIO-RK 15388: NADPH + thio-NAD+ = NADP+ + thio-NADH
